Text mining of the figure suggests these Homo sapiens genes: C4B, CR1, CS, C5, C3, C2, C6, C7, FH, C9, VTN, CD59

Caption: The complement system. Three activation pathways converge on the central C3 molecule. The classical pathway is triggered by binding of antibody-antigen complexes to C1 via C1q subunits. C1r proteolytically activates C1s, which in turn cleaves C4 and C2 to form the classical C3 convertase C4b2a. The lectin pathway begins with recognition of pathogen surface carbohydrates by mannose-binding lectin (MBL) followed by activation of MBL-associated serine proteases (MASPs), which also cleave C4 and C2 to generate C4b2a. The alternative pathway is an amplification loop initiated by C3b generated in the above activation pathways or by spontaneous hydrolysis of C3 to C3(H2O). Factor B (FB) then binds C3b/C3(H2O), enabling its cleavage by Factor D (FD) to form the alternative pathway C3 convertase C3bBb/C3(H2O)Bb; binding of properdin (P) stabilises the convertase. Both C3 convertases cleave C3 into C3a and C3b. The classical and lectin pathways are negatively regulated by C1-inhibitor (C1INH), which inhibits both C1s and MASPs, while the C3 convertases are regulated by C4b-binding protein (C4BP; specific for C4b2a), decay-accelerating factor (DAF; specific for C3bBb), complement receptor 1 (CR1), and Factor H (FH), either directly through increasing decay or indirectly by catalysing cleavage of C4b by Factor I (FI). At the next stage of the pathway, C3b is incorporated into the C3 convertases to form the C5 convertases C4b2a3b and C3bBbC3b(P). These are regulated in the same manner as the C3 convertases and cleave C5 into C5a and C5b to trigger the terminal pathway. C5b is sequentially bound by C6, C7, C8, and up to 18 C9 molecules to form the membrane attack complex (MAC); MAC assembly is inhibited by clusterin and vitronectin in the fluid phase and CD59 on cells. Complement regulators are in red boxes, fluid-phase regulators are underlined. Solid, dotted, and blunt arrows indicate pathway progression, proteolytic cleavage, and direct inhibition, respectively.
Paper: Genetic Insights into the Impact of Complement in Alzheimer’s Disease. Megan Torvell, et al. Genes (Basel). 2021 Dec;12(12):1990. PMC8702080, F1
Pathway figure: Genetic Insights into the Impact of Complement in Alzheimer’s Disease
